Target: CORO1C
Organism: Homo sapiens
Identifier: Q9ULV4
Protein name: Coronin-1C

Regulation collected from pathway and interaction resources:
CSNK2A1 (Casein kinase II subunit alpha) activates CORO1C [ELM, PhosphoSite, SIGNOR, iPTMnet; PMID 22355754, 23410663]
MAP3K3 (Mitogen-activated protein kinase kinase kinase 3) acts on CORO1C [PhosphoPoint, SPIKE; PMID 14743216, 17145710]
RIPK3 (Receptor-interacting serine/threonine-protein kinase 3) acts on CORO1C [PhosphoPoint, SPIKE; PMID 14743216, 17145710]
AR (Androgen receptor) regulates transcription of CORO1C [HTRIdb; PMID 20610535]
FOXP3 (Forkhead box protein P3) regulates transcription of CORO1C [HTRIdb; PMID 20554955]
NR1I2 (Nuclear receptor subfamily 1 group I member 2) induces transcription of CORO1C [TRRUST, DoRothEA confidence D; PMID 21072196]
hsa-let-7c-5p targets the mRNA of CORO1C [miRTarBase; PMID 32487167]
hsa-miR-1-3p targets the mRNA of CORO1C [miRTarBase; PMID 31485645]
Phosphorylation at Ser463 by CSNK2A1 [PhosphoSite, SIGNOR; PMID 22355754]
Binding partners, no direction known: CORO1B [HINT, IntAct; PMID 26655834, 33961781, 35271311]

Intercellular roles and location: intracellular, plasma membrane